Reaction: NADH + H(+) + levopimaradienal = neoabietadienol + NAD(+)
Mass and charge balanced.
Compounds:
- NADH (MNXM10; chebi:57945), C21H27N7O14P2, charge -2, SMILES NC(=O)C1=CN([C@@H]2O[C@H](COP(=O)([O-])OP(=O)([O-])OC[C@H]3O[C@@H](N4C=NC5=C4N=CN=C5N)[C@H](O)[C@@H]3O)[C@@H](O)[C@H]2O)C=CC1
- H(+) (MNXM1; mnx:PROTON), H, charge 1, SMILES [H+]
- levopimaradienal (MNXM734867; metacycM:CPD-8707), C20H30O, charge 0, SMILES CC(C)C1=CC[C@H]2C(=C1)CCC1[C@]2(C)CCC[C@@]1(C)C=O
- neoabietadienol (MNXM165011; metacycM:CPD-8709), C20H32O, charge 0, SMILES CC(C)=C1C=C2CCC3[C@](C)(CO)CCC[C@]3(C)[C@H]2CC1
- NAD(+) (MNXM8; chebi:57540), C21H26N7O14P2, charge -1, SMILES NC(=O)C1=CC=C[N+]([C@@H]2O[C@H](COP(=O)([O-])OP(=O)([O-])OC[C@H]3O[C@@H](N4C=NC5=C4N=CN=C5N)[C@H](O)[C@@H]3O)[C@@H](O)[C@H]2O)=C1

The same reaction in each source database:
- ModelSEED: NAD + neoabietadienol = NADH + H+ + levopimaradienal

Names: alcohol dehydrogenase [NAD(P)+]; ALCOHOL-DEHYDROGENASE-NADP+-RXN.c.metaexp.CPD-8707_CPD-8709_NAD_NADH; alcohol dehydrogenase [NAD(P)]; alcohol:NAD(P)+ oxidoreductase; aldehyde reductase (NADPH/NADH); retinal reductase; alcohol dehydrogenase [NAD(P)(+)]
EC numbers: 1.1.1.71 (alcohol dehydrogenase [NAD(P)(+)])
Source identifiers: ModelSEED rxn36257
MetaNetX MNXR181583
